Caption: Glutaminolysis, the metabolic conversion of glutamine to glutamate, aspartate and alanine, represents an alternative pathway to supply the mitochondrial citric acid cycle with a surplus of α-ketoglutarate. As this pathway is preferentially used by proliferating tissue, glutaminolysis measured as (cAla+cAsp+cGlu)/cGln is increased in tumor tissue.[] Metabolites determined in this study are marked in grey.
Paper: Metabolomics in serum of patients with non-advanced age-related macular degeneration reveals aberrations in the glutamine pathway. Eveline Kersten, et al. PLoS One. 2019;14(6):e0218457. PMC6586309, F2
Pathway figure: Metabolic conversion of glutamine
